Fluticasone
Rattus norvegicus, Comparative Toxicogenomics Database, MeSH D000068298

Fluticasone binds to protein:
- Nr3c1 (PMID 15878996)

Interactions in context:
- Fluticasone inhibits the reaction [sephadex results in increased expression of EPX protein] (PMID 10850854)
- Fluticasone inhibits the reaction [Colforsin promotes the reaction [Glucose results in increased secretion of INS1 protein]] (PMID 25851902)
- Fluticasone inhibits the reaction [Glucose results in increased secretion of INS1 protein] (PMID 25851902)

Effects on cell and tissue processes:
- Fluticasone inhibits the reaction [Lipopolysaccharides results in increased neutrophil migration], in Lung (PMID 21888439)
- Fluticasone inhibits the reaction [Colforsin results in increased positive regulation of insulin secretion involved in cellular response to glucose stimulus], in Insulin-Secreting Cells, Cell Line, Tumor (PMID 25851902)
- Fluticasone results in decreased positive regulation of insulin secretion involved in cellular response to glucose stimulus, in Insulin-Secreting Cells, Cell Line, Tumor (PMID 25851902)
- Fluticasone results in decreased positive regulation of insulin secretion involved in cellular response to glucose stimulus, in Islets of Langerhans (PMID 25851902)
